Organism: Picosynechococcus sp. (strain ATCC 27264 / PCC 7002 / PR-6) (Agmenellum quadruplicatum)

Member: Acyl carrier protein, gene acpP (SYNPCC7002_A1024), UniProt B1XJG7
  Location: Cytoplasm
  Function: Carrier of the growing fatty acid chain in fatty acid biosynthesis.
  Evidence for the pathway: by sequence model

Pathway: fatty acid biosynthesis (lipid metabolism) in Picosynechococcus sp. (strain ATCC 27264 / PCC 7002 / PR-6) (Agmenellum quadruplicatum).
